1-pyrrolinium (Homo sapiens): relations recorded in Recon X
Pathway Commons derived these pairs by rule from the database's reactions. Any PMIDs belong to those reactions, and may not test the pair.

1-pyrrolinium is produced from 4-ammoniobutanal [PMID 7040832, 10047787]; N-[(E)-4-ammoniobutylidene]propane-1,3-diaminium [PMID 9188485].
1-pyrrolinium is used to produce 4-ammoniobutanal [PMID 7040832, 10047787]; N-[(E)-4-ammoniobutylidene]propane-1,3-diaminium [PMID 9188485].
1-pyrrolinium reacts with trimethylenediaminium [PMID 9188485].